Adenosine kinase (ADO1, YJR105W, UniProt P47143)

Organism: Saccharomyces cerevisiae S288C
EC: 2.7.1.20
General function: Involved in adenosine kinase activity
Specific function: ATP dependent phosphorylation of adenosine and other related nucleoside analogs to monophosphate derivatives. ADO1 does not play a major role in adenine utilization in yeast. Its physiological role could primarily be to recycle adenosine produced by the methyl cycle

Reactions
Adenosine + Adenosine triphosphate => Adenosine monophosphate + hydron + ADP

Pathways
Purine metabolism (ec00230)

Metabolites
Adenosine; Adenosine monophosphate; Adenosine triphosphate; hydron; ADP

Gene Ontology
Function: nucleobase, nucleoside, nucleotide kinase activity; nucleoside kinase activity; adenosine kinase activity; catalytic activity; transferase activity; transferase activity, transferring phosphorus-containing groups; kinase activity
Process: purine salvage; purine ribonucleoside salvage; metabolic process; biosynthetic process; cellular biosynthetic process; heterocycle biosynthetic process

References
PMID 8641269, PMID 17322287, PMID 11223943, PMID 14562106, PMID 14558146